SLC12A5 (Homo sapiens): relations recorded in Recon X
The pairs below are inferred automatically from reactions and complexes. Any citations are for those, not for the pair itself.

SLC12A5 catalyses a step that follows the step catalysed by ATP1A1 [PMID 2430951, 2477373, 2559024, 2838329, 8663127, 8798450 and 19 more]; ATP1A2 [PMID 2430951, 2477373, 2559024, 2838329, 8663127, 8798450 and 19 more]; ATP1A3 [PMID 2430951, 2477373, 2559024, 2838329, 8663127, 8798450 and 19 more]; ATP1A4 [PMID 2430951, 2477373, 2559024, 2838329, 8663127, 8798450 and 19 more]; ATP1B1 [PMID 2430951, 2477373, 2559024, 2838329, 8663127, 8798450 and 19 more]; ATP1B2 [PMID 2430951, 2477373, 2559024, 2838329, 8663127, 8798450 and 19 more]; ATP1B3 [PMID 2430951, 2477373, 2559024, 2838329, 8663127, 8798450 and 19 more]; ATP1B4 [PMID 8663127, 8833915, 9159180, 10187864, 10347194, 10456317 and 4 more]; ATP4A [PMID 1656976, 2160952, 7900835, 8045293, 8663127, 10187864 and 7 more]; ATP4B [PMID 1656976, 2160952, 7900835, 8045293, 8663127, 10187864 and 7 more]; CLTRN [PMID 8663127, 10187864, 10347194, 10600773, 12657561, 12739168 and 6 more]; LPO [PMID 8663127, 10187864, 10347194, 10600773, 10753880, 12657561 and 2 more]; PRDX6 [PMID 8663127, 10187864, 10347194, 10600773, 10753880, 12657561 and 2 more]; RRM1 [PMID 1324004, 2206910, 8663127, 10187864, 10347194, 10600773 and 8 more]; RRM2 [PMID 1324004, 2206910, 8663127, 10187864, 10347194, 10600773 and 8 more]; RRM2B [PMID 1324004, 2206910, 8663127, 10187864, 10347194, 10600773 and 8 more]; SLC12A1 [PMID 7629105, 8640224, 8663127, 10187864, 10347194, 10600773 and 6 more]; SLC12A3 [PMID 8528245, 8663127, 8670281, 8812482, 10187864, 10347194 and 6 more]; SLC12A4 [PMID 8663127, 10187864, 10347194, 10600773, 12657561, 12739168 and 1 more]; SLC12A6 [PMID 8663127, 10187864, 10347194, 10600773, 12657561, 12739168 and 1 more]; SLC12A7 [PMID 8663127, 10187864, 10347194, 10600773, 12657561, 12739168 and 1 more]; SLC1A1 [PMID 8663127, 10187864, 10347194, 10600773, 12657561, 12739168 and 2 more]; SLC1A2 [PMID 8663127, 10187864, 10347194, 10600773, 12657561, 12739168 and 2 more]; SLC1A6 [PMID 8663127, 10187864, 10347194, 10600773, 12657561, 12739168 and 2 more]; SLC1A7 [PMID 8663127, 10187864, 10347194, 10600773, 12657561, 12739168 and 2 more].
SLC12A5 catalyses a step that follows the step catalysed by SLC24A2 [PMID 8663127, 9478004, 10187864, 10347194, 10484410, 10600773 and 7 more]; SLC24A3 [PMID 8663127, 9478004, 10187864, 10347194, 10484410, 10600773 and 7 more]; SLC26A4 [PMID 8663127, 10187864, 10347194, 10600773, 12657561, 12739168 and 2 more]; SLC4A1 [PMID 2594752, 3015590, 7506871, 7530501, 7683425, 7923606 and 20 more]; SLC4A10 [PMID 8663127, 10187864, 10347194, 10600773, 12657561, 12739168 and 2 more]; SLC4A2 [PMID 2594752, 3015590, 7506871, 7530501, 7683425, 7923606 and 20 more]; SLC4A8 [PMID 8663127, 10187864, 10347194, 10600773, 12657561, 12739168 and 2 more]; SLC4A9 [PMID 8663127, 10187864, 10347194, 10600773, 11302728, 12027221 and 4 more]; SLC6A14 [PMID 8663127, 10187864, 10347194, 10446133, 10600773, 12106695 and 6 more]; SLC6A20 [PMID 8663127, 10187864, 10347194, 10600773, 12657561, 12739168 and 6 more]; SLC6A4 [PMID 7681602, 8663127, 10187864, 10347194, 10600773, 12106695 and 7 more]; SLC6A5 [PMID 8183239, 8663127, 9845349, 10187864, 10347194, 10600773 and 7 more]; SLC6A6 [PMID 1324004, 2206910, 8010975, 8663127, 10187864, 10347194 and 11 more]; SLC7A9 [PMID 8663127, 10187864, 10347194, 10600773, 12657561, 12739168 and 2 more]; SLC9A7 [PMID 8663127, 10187864, 10347194, 10600773, 11279194, 12657561 and 3 more]; SLC9A8 [PMID 8663127, 10187864, 10347194, 10600773, 11279194, 12657561 and 3 more].
SLC12A5 catalyses a step that precedes the step catalysed by ATP1A1 [PMID 2430951, 2477373, 2559024, 2838329, 8663127, 8798450 and 19 more]; ATP1A2 [PMID 2430951, 2477373, 2559024, 2838329, 8663127, 8798450 and 19 more]; ATP1A3 [PMID 2430951, 2477373, 2559024, 2838329, 8663127, 8798450 and 19 more]; ATP1A4 [PMID 2430951, 2477373, 2559024, 2838329, 8663127, 8798450 and 19 more]; ATP1B1 [PMID 2430951, 2477373, 2559024, 2838329, 8663127, 8798450 and 19 more]; ATP1B2 [PMID 2430951, 2477373, 2559024, 2838329, 8663127, 8798450 and 19 more]; ATP1B3 [PMID 2430951, 2477373, 2559024, 2838329, 8663127, 8798450 and 19 more]; ATP1B4 [PMID 8663127, 8833915, 9159180, 10187864, 10347194, 10456317 and 4 more]; ATP4A [PMID 1656976, 2160952, 7900835, 8045293, 8663127, 10187864 and 7 more]; ATP4B [PMID 1656976, 2160952, 7900835, 8045293, 8663127, 10187864 and 7 more]; CLTRN [PMID 8663127, 10187864, 10347194, 10600773, 12657561, 12739168 and 6 more]; LPO [PMID 8663127, 10187864, 10347194, 10600773, 10753880, 12657561 and 2 more]; PRDX6 [PMID 8663127, 10187864, 10347194, 10600773, 10753880, 12657561 and 2 more]; RRM1 [PMID 1324004, 2206910, 8663127, 10187864, 10347194, 10600773 and 8 more]; RRM2 [PMID 1324004, 2206910, 8663127, 10187864, 10347194, 10600773 and 8 more]; RRM2B [PMID 1324004, 2206910, 8663127, 10187864, 10347194, 10600773 and 8 more]; SLC12A1 [PMID 7629105, 8640224, 8663127, 9355073, 9585600, 10187864 and 8 more]; SLC12A3 [PMID 8528245, 8663127, 8670281, 8812482, 10187864, 10347194 and 8 more]; SLC12A4 [PMID 8663127, 10187864, 10347194, 10600773, 12657561, 12739168 and 1 more]; SLC12A6 [PMID 8663127, 10187864, 10347194, 10600773, 12657561, 12739168 and 1 more]; SLC12A7 [PMID 8663127, 10187864, 10347194, 10600773, 12657561, 12739168 and 1 more]; SLC1A1 [PMID 8663127, 10187864, 10347194, 10600773, 12657561, 12739168 and 2 more]; SLC1A2 [PMID 8663127, 10187864, 10347194, 10600773, 12657561, 12739168 and 2 more]; SLC1A6 [PMID 8663127, 10187864, 10347194, 10600773, 12657561, 12739168 and 2 more]; SLC1A7 [PMID 8663127, 10187864, 10347194, 10600773, 12657561, 12739168 and 2 more].
SLC12A5 catalyses a step that precedes the step catalysed by SLC24A2 [PMID 8663127, 9478004, 10187864, 10347194, 10484410, 10600773 and 7 more]; SLC24A3 [PMID 8663127, 9478004, 10187864, 10347194, 10484410, 10600773 and 7 more]; SLC26A4 [PMID 8663127, 10187864, 10347194, 10600773, 12657561, 12739168 and 2 more]; SLC4A1 [PMID 2594752, 3015590, 7506871, 7530501, 7683425, 7923606 and 23 more]; SLC4A10 [PMID 8663127, 10187864, 10347194, 10600773, 12657561, 12739168 and 2 more]; SLC4A2 [PMID 2594752, 3015590, 7506871, 7530501, 7683425, 7923606 and 20 more]; SLC4A8 [PMID 8663127, 10187864, 10347194, 10600773, 12657561, 12739168 and 2 more]; SLC4A9 [PMID 8663127, 10187864, 10347194, 10600773, 11302728, 12027221 and 4 more]; SLC6A14 [PMID 8663127, 10187864, 10347194, 10446133, 10600773, 12106695 and 8 more]; SLC6A20 [PMID 8663127, 10187864, 10347194, 10600773, 12657561, 12739168 and 6 more]; SLC6A4 [PMID 7681602, 8663127, 10187864, 10347194, 10600773, 12106695 and 7 more]; SLC6A5 [PMID 8183239, 8663127, 9845349, 10187864, 10347194, 10600773 and 8 more]; SLC6A6 [PMID 1324004, 2206910, 8010975, 8663127, 10187864, 10347194 and 11 more]; SLC7A9 [PMID 8663127, 10187864, 10347194, 10600773, 12657561, 12739168 and 2 more]; SLC9A7 [PMID 8663127, 10187864, 10347194, 10600773, 11279194, 12657561 and 3 more]; SLC9A8 [PMID 8663127, 10187864, 10347194, 10600773, 11279194, 12657561 and 3 more].
SLC12A5 controls transport of the chemical chloride [PMID 8663127, 10187864, 10347194, 10600773, 12106695, 12368912 and 3 more]; potassium(1+) [PMID 8663127, 10187864, 10347194, 10600773, 12106695, 12368912 and 3 more].